Diglucosyl-diacylglycerol biosynthesis in Bacillus cereus (strain ZK / E33L)

Class: Glycolipid metabolism

Member: Processive diacylglycerol beta-glucosyltransferase, gene ugtP (BCE33L0422), UniProt Q63GD0, EC 2.4.1.315
  a 1,2-diacyl-3-O-(beta-D-glucopyranosyl)-sn-glycerol + UDP-alpha-D-glucose = a 1,2-diacyl-3-O-(beta-D-Glc-(1->6)-beta-D-Glc)-sn-glycerol + UDP + H(+) [RHEA:39031]
  a 1,2-diacyl-3-O-(beta-D-Glc-(1->6)-beta-D-Glc)-sn-glycerol + UDP-alpha-D-glucose = a 1,2-diacyl-3-O-(beta-D-Glc-(1->6)-beta-D-Glc-(1->6)-beta-D-Glc)-sn-glycerol + UDP + H(+) [RHEA:39027]
  a 1,2-diacyl-sn-glycerol + UDP-alpha-D-glucose = a 1,2-diacyl-3-O-(beta-D-glucopyranosyl)-sn-glycerol + UDP + H(+) [RHEA:17285]
  Location: Cell membrane
  Evidence for the pathway: by sequence model
